Organism: Homo sapiens
Source: DisGeNet, disease

Members (19):
- AP1S1, ASAH1, ASNS, DEPP1, FABP1, FADS2, FNDC4, GDPD3, HPN, INHBE, LSS, NR0B2, NUPR1, PPARG, SCD, SERPINA3, SLC2A3, TAGLN, WIPI1

Category: Lipoidosis